# ω-conotoxin CVIB
Type: peptide

Targets:
- Cav2.1 [Cacna1a] (channel blocker, antagonist; pIC50 8.0; rat; PMID 10938268)
- Cav2.2 [Cacna1b] (channel blocker, antagonist; pIC50 8.1; rat; PMID 10938268)